# Scopolia extract (JP18)
KEGG drug D04062
Also called: Scopolia extract powder (JP18); Scopolia extract (TN)

Properties:
* Source: Scopolia japonica, Scopolia carniolica, Scopolia parviflora
* Component: Hyoscyamine, Atropine, Scopolamine, Scopoletin, Scopolin, Scopoloside I, Scopoloside II

Efficacy:
* Antispasmodic

Classification:
* Therapeutic category of drugs in Japan > 1  Agents affecting nervous system and sensory organs > 12  Agents affecting peripheral nervous system > 124  Antispasmodics > 1245  Alkaloids
* Therapeutic category of drugs in Japan > 1  Agents affecting nervous system and sensory organs > 12  Agents affecting peripheral nervous system > 124  Antispasmodics > 1249  Others
* Classification of Japanese OTC drugs > Agents for digestive organs > 14 Two or more combinations from antacids, stomachics, digestives, and intestinal regulators
* Classification of Japanese OTC drugs > Agents for digestive organs > 15 Stomach pain and cramp relievers
* Risk category of Japanese OTC drugs > Second-class OTC drugs > Inorganic and organic chemicals > Scopolia extract
* Risk category of Japanese OTC drugs > Third-class OTC drugs > Inorganic and organic chemicals > Scopolia extract
* Crude drugs > Dicot plants: asterids > Solanaceae (nightshade family)
* Drugs listed in the Japanese Pharmacopoeia > Crude drugs

Comment:
* Component of Scopolia extract and tannic acid (TN)
* Solanaceae (nightshade family) Scopolia rhizome
* Major component: Atropine
* Therapeutic category: 1245 1249
* Product: D04062<JP>

Cross-references:
* PubChem: 17398020
